Organism: Haemophilus influenzae (strain PittEE)

Sub-pathway: orotate from (S)-dihydroorotate (quinone route)
Step 1 of 1: Dihydroorotate dehydrogenase (quinone), gene pyrD (CGSHiEE_04585), UniProt A5UC11, EC 1.3.5.2
  (S)-dihydroorotate + a quinone = orotate + a quinol [RHEA:30187]
  Cofactors: FMN
  Location: Cell membrane; Peripheral membrane protein
  Evidence for the pathway: by sequence model

Sub-pathway: UMP from orotate
Step 1 of 2: Orotate phosphoribosyltransferase, gene pyrE (CGSHiEE_01690), UniProt A5UAL7, EC 2.4.2.10
  orotidine 5'-phosphate + diphosphate = orotate + 5-phospho-alpha-D-ribose 1-diphosphate [RHEA:10380]
  Cofactors: Mg(2+)
  Function: Catalyzes the transfer of a ribosyl phosphate group from 5-phosphoribose 1-diphosphate to orotate, leading to the formation of orotidine monophosphate (OMP).
  Evidence for the pathway: by sequence model
Step 2 of 2: Orotidine 5'-phosphate decarboxylase, gene pyrF (CGSHiEE_03855), UniProt A5UBN7, EC 4.1.1.23
  orotidine 5'-phosphate + H(+) = UMP + CO2 [RHEA:11596]
  Function: Catalyzes the decarboxylation of orotidine 5'-monophosphate (OMP) to uridine 5'-monophosphate (UMP).
  Evidence for the pathway: by sequence model

Pathway: UMP biosynthesis via de novo pathway (pyrimidine metabolism) in Haemophilus influenzae (strain PittEE).
